MNXR193853: reaction in the MetaNetX namespace

Reaction: acetyl-CoA + (3-amino-4-hydroxyphenyl)(methyl)arsinate = (3-acetamido-4-hydroxyphenyl)(methyl)arsinate + CoA
Mass and charge balanced.
Compounds:
- acetyl-CoA (MNXM1104266; chebi:57288), C23H34N7O17P3S, charge -4, SMILES CC(=O)SCCNC(=O)CCNC(=O)[C@H](O)C(C)(C)COP(=O)([O-])OP(=O)([O-])OC[C@H]1O[C@@H](N2C=NC3=C2N=CN=C3N)[C@H](O)[C@@H]1OP(=O)([O-])[O-]
- (3-amino-4-hydroxyphenyl)(methyl)arsinate (MNXM1132874; metacycM:CPD-24368), C7H9AsNO3, charge -1, SMILES C[As](=O)([O-])C1=CC(N)=C(O)C=C1
- (3-acetamido-4-hydroxyphenyl)(methyl)arsinate (MNXM1132879; metacycM:CPD-24373), C9H11AsNO4, charge -1, SMILES CC(=O)NC1=C(O)C=CC([As](C)(=O)[O-])=C1
- CoA (MNXM727276; chebi:57287), C21H32N7O16P3S, charge -4, SMILES CC(C)(COP(=O)([O-])OP(=O)([O-])OC[C@H]1O[C@@H](N2C=NC3=C2N=CN=C3N)[C@H](O)[C@@H]1OP(=O)([O-])[O-])[C@@H](O)C(=O)NCCC(=O)NCCS
EC numbers: 2.3.1

The same reaction in each source database:
- MetaCyc RXN-22364: acetyl-CoA + (3-amino-4-hydroxyphenyl)(methyl)arsinate => (3-acetamido-4-hydroxyphenyl)(methyl)arsinate + coenzyme A
